A KEGG ortholog group

Reactions catalysed
  Malonyl-CoA + (S)-1-Pyrroline-5-carboxylate + H2O <=> CoA + (2S,5S)-trans-Carboxymethylproline + CO2 (R10485)

Pathways
  Carbapenem biosynthesis (map00332)
  Metabolic pathways (map01100)
  Biosynthesis of secondary metabolites (map01110)

Functional classification
  Enzymes > 2. Transferases > 2.3  Acyltransferases > 2.3.1  Transferring groups other than aminoacyl groups > 2.3.1.226  this ortholog

This ortholog is carboxymethylproline synthase.
KEGG ortholog K18583
Symbol: thnE
EC: 2.3.1.226

Cross-references
  COG: COG1024

References
  Rodriguez M et al. Mutational analysis of the thienamycin biosynthetic gene cluster from Streptomyces cattleya. Antimicrob Agents Chemother 55:1638-49 (2011) doi:10.1128/AAC.01366-10
  Hamed RB et al. Evidence that thienamycin biosynthesis proceeds via C-5 epimerization: ThnE catalyzes the formation of (2S,5S)-trans-carboxymethylproline. Chembiochem 10:246-50 (2009) doi:10.1002/cbic.200800652
  Bodner MJ et al. Definition of the common and divergent steps in carbapenem beta-lactam antibiotic biosynthesis. Chembiochem 12:2159-65 (2011) doi:10.1002/cbic.201100366
